Transport, extracellular in an organism that the file does not name
Subsystem of OptFlux repository model iBP722, a genome-scale metabolic model of an organism that the file does not name. It holds 2 reactions and 1 gene.
The model file names no subsystems; reactions are grouped by the subsystem or pathway that their identifiers have in BiGG, VMH, KEGG or MetaCyc, so a group may be only a fragment of its pathway.

1. H2O transport via diffusion
   H2O [periplasm] <=> H2O [cytosol]

2. Lactose transport via proton symport
   Lactose [periplasm] + H+ [periplasm] => H+ [cytosol] + Lactose [cytosol]
   Genes: Asuc_0996